MNXR102327: 1-alkyl 2-acteylglycerol 3-phosphocholine (homo sapiens) exchange

Reaction: 1-alkyl 2-acteylglycerol 3-phosphocholine (homo sapiens) [side 1] = 1-alkyl 2-acteylglycerol 3-phosphocholine (homo sapiens) [side 2]
Mass and charge balanced. Transport between compartments.
Compounds:
- 1-alkyl 2-acteylglycerol 3-phosphocholine (homo sapiens) (MNXM1105110; biggM:paf_hs), C10H21NO7P*, charge 0, SMILES [*]OC[C@H](COP(=O)([O-])OCC[N+](C)(C)C)OC(C)=O

The same reaction in each source database:
- BiGG EX_paf_hs_e (1-alkyl 2-acteylglycerol 3-phosphocholine (homo sapiens) exchange): 1-alkyl 2-acteylglycerol 3-phosphocholine (homo sapiens) [model boundary] = 1-alkyl 2-acteylglycerol 3-phosphocholine (homo sapiens) [extracellular]
- BiGG PAFt (1-Alkyl 2-Acteylglycerol 3-Phosphocholine Transport, Vescicular): 1-alkyl 2-acteylglycerol 3-phosphocholine (homo sapiens) [cytosol] = 1-alkyl 2-acteylglycerol 3-phosphocholine (homo sapiens) [extracellular]
- BiGG SK_paf_hs_c (Sink paf hs): 1-alkyl 2-acteylglycerol 3-phosphocholine (homo sapiens) [model boundary] = 1-alkyl 2-acteylglycerol 3-phosphocholine (homo sapiens) [cytosol]
